# KTN1 (kinectin 1)

Organism: Homo sapiens
Source: CollecTRI2
Regulator class: other regulator or complex
Content: signed links from curated resources and from text mining of abstracts (ExTRI2); counts in brackets are statements of an increase or a decrease

Activated targets (1):
- EGFR (epidermal growth factor receptor): SIGNOR (2 up, 0 down); PMID 30683916
